Pathway figure: Hierarchical structure of E
Paper: Hierarchical structure and modules in the Escherichia coli transcriptional regulatory network revealed by a new top-down approach. Hong-Wu Ma, et al. BMC Bioinformatics. 2004;5:199-199. PMC544888, F1

Caption: Hierarchical structure of E. coli transcriptional regulatory network. A: The original unorganized network. B: the hierarchical regulation structure in which all the regulatory links are downward. Nodes in the graph are operons. Links show the transcriptional regulatory relationships. The global regulators found in this work are shown in red. The yellow marked nodes are operons in the longest regulatory pathway related with flagella motility.
